# Major curlin subunit (csgA, b1042, UniProt P28307)

Organism: Escherichia coli K-12 MG1655
General function: single-species biofilm formation
Specific function: Curlin is the structural subunit of the curli fimbriae. Curli are coiled surface structures that assemble preferentially at growth temperatures below 37 degrees Celsius. Curli can bind to fibronectin.

## Gene Ontology
Function: amyloid fibril formation; cell adhesion; pilus; single-species biofilm formation